Curated chemical-gene interactions, Comparative Toxicogenomics Database (part 39 of 72)
Organism: Homo sapiens

- [Vehicle Emissions results in increased abundance of the compound] which results in decreased expression of NDUFA5 mRNA (PMID 36877189)
- [Air Pollutants results in increased abundance of the compound] which results in decreased expression of NDUFAB1 mRNA (PMID 37586242)
- [Gasoline results in increased abundance of [the compound co-treated with Polycyclic Aromatic Hydrocarbons]] which results in increased expression of NDUFAB1 mRNA (PMID 29432896)
- [Air Pollutants results in increased abundance of the compound] which results in decreased expression of NDUFAF1 mRNA (PMID 37586242)
- [[Gasoline co-treated with Ethanol] results in increased abundance of [the compound co-treated with Polycyclic Aromatic Hydrocarbons]] which results in decreased expression of NDUFAF2 mRNA (PMID 29432896)
- [Air Pollutants results in increased abundance of the compound] which results in decreased expression of NDUFAF4 mRNA (PMID 37586242)
- [Air Pollutants results in increased abundance of the compound] which results in decreased expression of NDUFB1 mRNA (PMID 37586242)
- [Air Pollutants results in increased abundance of the compound] which results in decreased expression of NDUFB10 mRNA (PMID 38156290)
- [Air Pollutants results in increased abundance of the compound] which results in increased expression of NDUFB10 mRNA (PMID 34015297)
- [[Gasoline co-treated with Ethanol] results in increased abundance of [the compound co-treated with Polycyclic Aromatic Hydrocarbons]] which results in increased expression of NDUFB11 mRNA (PMID 29432896)
- [Air Pollutants results in increased abundance of the compound] which results in decreased expression of NDUFB2 mRNA (PMID 37586242)
- [Air Pollutants results in increased abundance of the compound] which results in decreased expression of NDUFB3 mRNA (PMID 37586242, 38156290)
- [[Gasoline co-treated with isobutyl alcohol] results in increased abundance of [the compound co-treated with Polycyclic Aromatic Hydrocarbons]] which results in decreased expression of NDUFB3 mRNA (PMID 29432896)
- [[Gasoline co-treated with isobutyl alcohol] results in increased abundance of [the compound co-treated with Polycyclic Aromatic Hydrocarbons]] which results in decreased expression of NDUFB4P12 mRNA (PMID 29432896)
- [Air Pollutants results in increased abundance of the compound] which results in decreased expression of NDUFB5 mRNA (PMID 37586242)
- [[Gasoline co-treated with 1-Butanol] results in increased abundance of [the compound co-treated with Polycyclic Aromatic Hydrocarbons]] which results in decreased expression of NDUFB5 mRNA (PMID 29432896)
- [[Gasoline co-treated with Ethanol] results in increased abundance of [the compound co-treated with Polycyclic Aromatic Hydrocarbons]] which results in decreased expression of NDUFB5 mRNA (PMID 29432896)
- [[Gasoline co-treated with isobutyl alcohol] results in increased abundance of [the compound co-treated with Polycyclic Aromatic Hydrocarbons]] which results in decreased expression of NDUFB5 mRNA (PMID 29432896)
- [Air Pollutants results in increased abundance of the compound] which results in decreased expression of NDUFB6 mRNA (PMID 37586242)
- [[Gasoline co-treated with isobutyl alcohol] results in increased abundance of [the compound co-treated with Polycyclic Aromatic Hydrocarbons]] which results in decreased expression of NDUFB6 mRNA (PMID 29432896)
- [Air Pollutants results in increased abundance of the compound] which results in decreased expression of NDUFB7 mRNA (PMID 38156290)
- [Air Pollutants results in increased abundance of the compound] which results in increased expression of NDUFB7 mRNA (PMID 37586242)
- [Vehicle Emissions results in increased abundance of the compound] which results in increased expression of NDUFB8 protein (PMID 37832483)
- [Air Pollutants results in increased abundance of the compound] which results in decreased expression of NDUFB9 mRNA (PMID 37586242)
- [Vehicle Emissions results in increased abundance of the compound] which results in increased expression of NDUFC1 mRNA (PMID 36877189)
- [Air Pollutants results in increased abundance of the compound] which results in decreased expression of NDUFS2 mRNA (PMID 37586242)
- [Air Pollutants results in increased abundance of the compound] which results in decreased expression of NDUFS3 mRNA (PMID 37586242)
- [[Gasoline co-treated with Ethanol] results in increased abundance of [the compound co-treated with Polycyclic Aromatic Hydrocarbons]] which results in decreased expression of NDUFS4 mRNA (PMID 29432896)
- [Air Pollutants results in increased abundance of the compound] which results in decreased expression of NDUFS5 mRNA (PMID 37586242, 38156290)
- [Air Pollutants results in increased abundance of the compound analog] which results in decreased expression of NDUFS7 mRNA (PMID 38156290)
- [Vehicle Emissions results in increased abundance of the compound] which affects the expression of NECAP1 mRNA (PMID 36877189)
- [Air Pollutants results in increased abundance of the compound] which results in increased expression of NECTIN1 mRNA (PMID 37586242)
- [[Gasoline co-treated with 1-Butanol] results in increased abundance of [the compound co-treated with Polycyclic Aromatic Hydrocarbons]] which results in increased expression of NECTIN2 mRNA (PMID 29432896)
- [Air Pollutants results in increased abundance of the compound] which results in decreased expression of NECTIN3 mRNA (PMID 37586242)
- [Air Pollutants results in increased abundance of the compound] which affects the methylation of NECTIN4 gene (PMID 38723642)
- [Air Pollutants results in increased abundance of the compound] which results in increased expression of NECTIN4 mRNA (PMID 37586242, 38156290)
- [Air Pollutants results in increased abundance of the compound] which results in decreased expression of NEDD1 mRNA (PMID 37586242)
- [Air Pollutants results in increased abundance of the compound] which results in decreased expression of NEDD4 mRNA (PMID 37586242)
- [[Gasoline co-treated with 1-Butanol] results in increased abundance of [the compound co-treated with Polycyclic Aromatic Hydrocarbons]] which results in increased expression of NEDD4L mRNA (PMID 29432896)
- [[Gasoline co-treated with Ethanol] results in increased abundance of [the compound co-treated with Polycyclic Aromatic Hydrocarbons]] which results in increased expression of NEDD4L mRNA (PMID 29432896)
- [Vehicle Emissions results in increased abundance of the compound] which results in increased expression of NEDD4L mRNA (PMID 36877189)
- [Vehicle Emissions results in increased abundance of the compound] which results in decreased expression of NEDD9 mRNA (PMID 36877189)
- [Air Pollutants results in increased abundance of the compound analog] which results in decreased expression of NEGR1 mRNA (PMID 38156290)
- [Air Pollutants results in increased abundance of the compound] which results in decreased expression of NEGR1 mRNA (PMID 38156290)
- [Air Pollutants results in increased abundance of the compound] which results in decreased expression of NEIL3 mRNA (PMID 37586242)
- [Air Pollutants results in increased abundance of the compound] which results in increased expression of NEK11 mRNA (PMID 38156290)
- [Air Pollutants results in increased abundance of the compound] which results in decreased expression of NEK2 mRNA (PMID 37586242)
- [Air Pollutants results in increased abundance of the compound] which results in decreased expression of NEK4 mRNA (PMID 37586242)
- [Vehicle Emissions results in increased abundance of the compound] which results in decreased expression of NEK6 mRNA (PMID 36877189)
- [Air Pollutants results in increased abundance of the compound] which results in decreased expression of NEK7 mRNA (PMID 37586242)
- [[Gasoline co-treated with isobutyl alcohol] results in increased abundance of [the compound co-treated with Polycyclic Aromatic Hydrocarbons]] which results in decreased expression of NELFE mRNA (PMID 29432896)
- [Air Pollutants results in increased abundance of the compound] which results in increased expression of NEMP2 mRNA (PMID 37586242)
- [Air Pollutants results in increased abundance of the compound] which results in decreased expression of NEPRO mRNA (PMID 37586242)
- [Air Pollutants results in increased abundance of the compound] which results in decreased expression of NET1 mRNA (PMID 37586242)
- [Gasoline results in increased abundance of [the compound co-treated with Polycyclic Aromatic Hydrocarbons]] which results in increased expression of NET1 mRNA (PMID 29432896)
- [Air Pollutants results in increased abundance of the compound] which results in increased expression of NETO1 mRNA (PMID 38156290)
- [[Gasoline co-treated with isobutyl alcohol] results in increased abundance of [the compound co-treated with Polycyclic Aromatic Hydrocarbons]] which results in decreased expression of NEU1 mRNA (PMID 29432896)
- [Gasoline results in increased abundance of [the compound co-treated with Polycyclic Aromatic Hydrocarbons]] which results in decreased expression of NEU1 mRNA (PMID 29432896)
- [Air Pollutants results in increased abundance of the compound] which results in increased expression of NEU2 mRNA (PMID 37586242)
- [Air Pollutants results in increased abundance of the compound analog] which results in increased expression of NEURL1 mRNA (PMID 38156290)
- [Air Pollutants results in increased abundance of the compound] which results in increased expression of NEURL1 mRNA (PMID 38156290)
- [Air Pollutants results in increased abundance of the compound analog] which results in decreased expression of NEURL1B mRNA (PMID 38156290)
- [Air Pollutants results in increased abundance of the compound] which results in decreased expression of NEURL1B mRNA (PMID 37586242, 38156290)
- [Vehicle Emissions results in increased abundance of the compound] which results in increased expression of NEURL4 mRNA (PMID 36877189)
- [Air Pollutants results in increased abundance of the compound] which results in increased expression of NEUROG1 mRNA (PMID 37586242)
- [Air Pollutants results in increased abundance of the compound] which results in increased expression of NEUROG2 mRNA (PMID 37586242)
- [Air Pollutants results in increased abundance of the compound analog] which results in decreased expression of NEXN mRNA (PMID 38156290)
- [Air Pollutants results in increased abundance of the compound] which results in decreased expression of NEXN mRNA (PMID 37586242, 38156290)
- [Air Pollutants results in increased abundance of the compound] which results in decreased expression of NFASC mRNA (PMID 38156290)
- [Vehicle Emissions results in increased abundance of the compound] which results in increased expression of NFAT5 mRNA (PMID 36877189)
- [Air Pollutants results in increased abundance of the compound] which results in increased expression of NFATC2 mRNA (PMID 37586242)
- [Vehicle Emissions results in increased abundance of the compound] which results in decreased expression of NFATC3 mRNA (PMID 36877189)
- [Air Pollutants results in increased abundance of the compound analog] which results in decreased expression of NFATC4 mRNA (PMID 38156290)
- [Air Pollutants results in increased abundance of the compound] which results in decreased expression of NFATC4 mRNA (PMID 38156290)
- [Vehicle Emissions results in increased abundance of the compound] which results in increased expression of NFATC4 mRNA (PMID 36877189)
- [Air Pollutants results in increased abundance of the compound analog] which results in decreased expression of NFE2 mRNA (PMID 38156290)
- [Air Pollutants results in increased abundance of the compound] which results in decreased expression of NFE2 mRNA (PMID 38156290)
- [Vehicle Emissions results in increased abundance of the compound] which results in decreased expression of NFE2L1 mRNA (PMID 36877189)
- 2-(1,3-benzodioxol-5-yl)-N-(5-methyl-4-(1-(2-methylbenzoyl)-2,3-dihydroindol-5-yl)-1,3-thiazol-2-yl)acetamide inhibits the reaction [peoniflorin inhibits the reaction [the compound results in increased expression of NFE2L2 protein]] (PMID 38705442)
- [Air Pollutants results in increased abundance of the compound] which affects the localization of NFE2L2 protein (PMID 26419736, 30758914)
- [Air Pollutants results in increased abundance of the compound] which results in decreased expression of NFE2L2 protein (PMID 37263574)
- [Air Pollutants results in increased abundance of the compound] which results in increased activity of NFE2L2 protein (PMID 30278417)
- [Air Pollutants results in increased abundance of the compound] which results in increased expression of NFE2L2 mRNA (PMID 26419736, 30278417, 30758914)
- bafilomycin A1 promotes the reaction [[the compound co-treated with Vitamin D] results in increased expression of NFE2L2 protein] (PMID 30698894)
- bafilomycin A1 promotes the reaction [the compound results in increased expression of NFE2L2 protein] (PMID 30698894)
- EM703 inhibits the reaction [the compound results in increased activity of NFE2L2 protein] (PMID 23291319)
- Erythromycin inhibits the reaction [the compound results in increased activity of NFE2L2 protein] (PMID 23291319)
- NFE2L2 gene polymorphism results in increased susceptibility to the compound (PMID 20846924)
- [the compound co-treated with Hydrocarbons] results in increased expression of NFE2L2 mRNA (PMID 34653646)
- [the compound co-treated with Vitamin D] results in increased expression of NFE2L2 protein (PMID 30698894)
- the compound inhibits the reaction [[Oxygen co-treated with Glucose] inhibits the reaction [[Oxygen deficiency co-treated with Glucose deficiency] results in decreased expression of NFE2L2 protein]] (PMID 28400208)
- [the compound results in increased abundance of Iron] which affects the localization of NFE2L2 protein (PMID 26419736)
- [the compound results in increased abundance of Iron] which results in increased expression of NFE2L2 mRNA (PMID 26419736)
- the compound results in increased expression of and affects the localization of NFE2L2 protein (PMID 38705442)
- peoniflorin inhibits the reaction [the compound results in increased expression of and affects the localization of NFE2L2 protein] (PMID 38705442)
- sulforaphane metabolite promotes the reaction [[Tobacco Smoke Pollution co-treated with the compound] results in increased activity of NFE2L2 protein] (PMID 32387680)
- sulforaphane promotes the reaction [[Tobacco Smoke Pollution co-treated with the compound] results in increased activity of NFE2L2 protein] (PMID 32387680)
- Thioctic Acid promotes the reaction [[Air Pollutants results in increased abundance of the compound] which affects the localization of NFE2L2 protein] (PMID 30758914)
- Thioctic Acid promotes the reaction [[Air Pollutants results in increased abundance of the compound] which results in increased expression of NFE2L2 mRNA] (PMID 30758914)
- [Tobacco Smoke Pollution co-treated with the compound] results in increased activity of NFE2L2 protein (PMID 32387680)
- [Vehicle Emissions results in increased abundance of the compound] which results in increased stability of and results in increased activity of NFE2L2 protein (PMID 32525552)
- [Vitamin B 6 co-treated with Vitamin B 12 co-treated with Folic Acid] inhibits the reaction [[Air Pollutants results in increased abundance of the compound] which results in decreased expression of NFE2L2 protein] (PMID 37263574)
- [Air Pollutants results in increased abundance of the compound] which results in decreased expression of NFE2L3 mRNA (PMID 38156290)
- [Air Pollutants results in increased abundance of the compound] which results in decreased expression of NFIA mRNA (PMID 38156290)
- [Air Pollutants results in increased abundance of the compound] which results in decreased expression of NFIB mRNA (PMID 38156290)
- [Air Pollutants results in increased abundance of the compound] which results in decreased expression of NFIB-AS1 mRNA (PMID 38156290)
- 2-methyl-2H-pyrazole-3-carboxylic acid (2-methyl-4-o-tolylazophenyl)amide inhibits the reaction [the compound results in decreased expression of NFIL3 mRNA] (PMID 28655636)
- [Air Pollutants results in increased abundance of the compound] which results in decreased expression of NFIL3 mRNA (PMID 37586242)
- oxidized-L-alpha-1-palmitoyl-2-arachidonoyl-sn-glycero-3-phosphorylcholine promotes the reaction [the compound affects the expression of NFIL3 mRNA] (PMID 17655762)
- the compound promotes the reaction [oxidized-L-alpha-1-palmitoyl-2-arachidonoyl-sn-glycero-3-phosphorylcholine affects the expression of NFIL3 mRNA] (PMID 17655762)
- [Gasoline results in increased abundance of [the compound co-treated with Polycyclic Aromatic Hydrocarbons]] which results in increased expression of NFIX mRNA (PMID 29432896)
- 3-(4-methylphenylsulfonyl)-2-propenenitrile inhibits the reaction [the compound results in increased expression of NFKB1 protein] (PMID 27295300, 31822346)
- dieckol inhibits the reaction [the compound results in increased expression of NFKB1 protein] (PMID 33164846)
- diphlorethohydroxycarmalol inhibits the reaction [the compound results in increased expression of NFKB1 protein] (PMID 32111060)
- epigallocatechin gallate inhibits the reaction [the compound results in increased expression of NFKB1 protein] (PMID 31252129)
- Fluticasone inhibits the reaction [the compound results in increased expression of NFKB1 protein] (PMID 31822346)
- oxidized-L-alpha-1-palmitoyl-2-arachidonoyl-sn-glycero-3-phosphorylcholine promotes the reaction [the compound affects the expression of NFKB1 mRNA] (PMID 17655762)
- the compound analog inhibits the reaction [Lipopolysaccharides promotes the reaction [NFKB1 protein binds to RELA protein]] (PMID 16890772)
- the compound promotes the reaction [oxidized-L-alpha-1-palmitoyl-2-arachidonoyl-sn-glycero-3-phosphorylcholine affects the expression of NFKB1 mRNA] (PMID 17655762)
- [Polystyrenes results in increased abundance of the compound] which results in increased expression of NFKB1 mRNA (PMID 31756791)
- [TAB2 mRNA affects the susceptibility to [Air Pollutants results in increased abundance of the compound]] which results in increased expression of NFKB1 mRNA (PMID 34331613)
- [TAB2 mRNA affects the susceptibility to [Air Pollutants results in increased abundance of the compound]] which results in increased expression of NFKB1 protein modified form (PMID 34331613)
- TNF protein inhibits the reaction [Fluticasone inhibits the reaction [the compound results in increased expression of NFKB1 protein]] (PMID 31822346)
- [Vehicle Emissions results in increased abundance of the compound] which results in increased expression of NFKB1 mRNA (PMID 29716632)
- [Air Pollutants results in increased abundance of the compound] which results in increased expression of NFKB2 mRNA (PMID 36442402, 37586242)
- 3-(4-methylphenylsulfonyl)-2-propenenitrile inhibits the reaction [the compound results in decreased expression of and results in increased phosphorylation of NFKBIA protein] (PMID 30354488)
- [Air Pollutants results in increased abundance of [Carbon co-treated with the compound]] which results in increased expression of NFKBIA mRNA (PMID 31268311)
- the compound analog inhibits the reaction [Lipopolysaccharides results in increased degradation of NFKBIA protein] (PMID 16890772)
- the compound results in decreased expression of and results in increased phosphorylation of NFKBIA protein (PMID 30354488)
- the compound analog inhibits the reaction [Lipopolysaccharides results in increased degradation of NFKBIB protein] (PMID 16890772)
- [Air Pollutants results in increased abundance of the compound analog] which results in increased expression of NFKBIL1 mRNA (PMID 38156290)
- [Air Pollutants results in increased abundance of the compound] which results in increased expression of NFKBIL1 mRNA (PMID 38156290)
- [Air Pollutants results in increased abundance of the compound analog] which results in increased expression of NFKBIZ mRNA (PMID 38156290)
- [Air Pollutants results in increased abundance of the compound] which results in increased expression of NFKBIZ mRNA (PMID 38156290)
- oxidized-L-alpha-1-palmitoyl-2-arachidonoyl-sn-glycero-3-phosphorylcholine promotes the reaction [the compound affects the expression of NFKBIZ mRNA] (PMID 17655762)
- the compound promotes the reaction [oxidized-L-alpha-1-palmitoyl-2-arachidonoyl-sn-glycero-3-phosphorylcholine affects the expression of NFKBIZ mRNA] (PMID 17655762)
- [Air Pollutants results in increased abundance of the compound] which results in decreased expression of NFU1 mRNA (PMID 37586242)
- [Air Pollutants results in increased abundance of the compound] which results in decreased expression of NFXL1 mRNA (PMID 37586242)
- [Air Pollutants results in increased abundance of the compound] which results in increased expression of NFXL1 mRNA (PMID 38156290)
- [Air Pollutants results in increased abundance of the compound] which results in decreased expression of NFYB mRNA (PMID 37586242)
- [Vehicle Emissions results in increased abundance of the compound] which results in decreased expression of NFYC mRNA (PMID 36877189)
- [Air Pollutants results in increased abundance of the compound analog] which results in increased expression of NGF mRNA (PMID 38156290)
- [Air Pollutants results in increased abundance of the compound] which results in increased expression of NGF mRNA (PMID 38156290)
- [Air Pollutants results in increased abundance of the compound] which results in increased expression of NGFR mRNA (PMID 38156290)
- [Air Pollutants results in increased abundance of the compound] which results in increased expression of NGLY1 mRNA (PMID 38156290)
- [Air Pollutants results in increased abundance of the compound] which results in decreased expression of NHEJ1 mRNA (PMID 37586242)
- [Air Pollutants results in increased abundance of the compound] which results in decreased expression of NHERF1 mRNA (PMID 38156290)
- [Vehicle Emissions results in increased abundance of the compound] which results in increased expression of NHERF2 mRNA (PMID 36877189)
- [Air Pollutants results in increased abundance of the compound] which results in decreased expression of NHP2 mRNA (PMID 37586242)
- [Air Pollutants results in increased abundance of the compound analog] which results in increased expression of NHSL1 mRNA (PMID 38156290)
- [Air Pollutants results in increased abundance of the compound] which results in increased expression of NHSL1 mRNA (PMID 38156290)
- [Air Pollutants results in increased abundance of the compound analog] which results in decreased expression of NHSL3 mRNA (PMID 38156290)
- [Air Pollutants results in increased abundance of the compound] which results in decreased expression of NHSL3 mRNA (PMID 38156290)
- [Air Pollutants results in increased abundance of the compound analog] which results in increased expression of NIBAN1 mRNA (PMID 38156290)
- [Air Pollutants results in increased abundance of the compound] which results in increased expression of NIBAN1 mRNA (PMID 38156290)
- [Air Pollutants results in increased abundance of the compound] which results in decreased expression of NID2 mRNA (PMID 37586242, 38156290)
- [Air Pollutants results in increased abundance of the compound] which results in decreased expression of NIF3L1 mRNA (PMID 37586242)
- [Air Pollutants results in increased abundance of the compound] which results in increased expression of NIFK mRNA (PMID 38156290)
- [Vehicle Emissions results in increased abundance of the compound] which results in increased expression of NIN mRNA (PMID 36877189)
- [Air Pollutants results in increased abundance of the compound] which results in increased expression of NINJ2-AS1 mRNA (PMID 38156290)
- [Air Pollutants results in increased abundance of the compound] which results in decreased expression of NIP7 mRNA (PMID 37586242)
- [Air Pollutants results in increased abundance of the compound] which results in decreased expression of NIPA2 mRNA (PMID 37586242)
- [Air Pollutants results in increased abundance of the compound analog] which results in increased expression of NIPAL1 mRNA (PMID 38156290)
- [Air Pollutants results in increased abundance of the compound] which results in increased expression of NIPAL1 mRNA (PMID 38156290)
- [Air Pollutants results in increased abundance of the compound] which results in decreased expression of NIT2 mRNA (PMID 37586242)
- [Air Pollutants results in increased abundance of the compound] which results in decreased expression of NKAP mRNA (PMID 37586242)
- [Air Pollutants results in increased abundance of the compound] which results in increased expression of NKD2 mRNA (PMID 37586242)
- [Air Pollutants results in increased abundance of the compound] which results in increased expression of NKG7 mRNA (PMID 37586242)
- [[Gasoline co-treated with 1-Butanol] results in increased abundance of [the compound co-treated with Polycyclic Aromatic Hydrocarbons]] which results in increased expression of NKIRAS2 mRNA (PMID 29432896)
- [[Gasoline co-treated with Ethanol] results in increased abundance of [the compound co-treated with Polycyclic Aromatic Hydrocarbons]] which results in increased expression of NKIRAS2 mRNA (PMID 29432896)
- [[Gasoline co-treated with isobutyl alcohol] results in increased abundance of [the compound co-treated with Polycyclic Aromatic Hydrocarbons]] which results in increased expression of NKIRAS2 mRNA (PMID 29432896)
- [Gasoline results in increased abundance of [the compound co-treated with Polycyclic Aromatic Hydrocarbons]] which results in increased expression of NKIRAS2 mRNA (PMID 29432896)
- [Air Pollutants results in increased abundance of the compound] which results in increased expression of NKX2-1 mRNA (PMID 37586242)
- [Air Pollutants results in increased abundance of the compound] which results in increased expression of NKX2-1-AS1 mRNA (PMID 37586242)
- [Air Pollutants results in increased abundance of the compound] which results in increased expression of NKX2-3 mRNA (PMID 37586242)
- [Air Pollutants results in increased abundance of the compound] which results in increased expression of NKX2-8 mRNA (PMID 37586242, 38156290)
- [Air Pollutants results in increased abundance of the compound] which results in increased expression of NKX3-1 mRNA (PMID 38156290)
- [Air Pollutants results in increased abundance of the compound] which results in increased expression of NKX6-1 mRNA (PMID 37586242)
- [Air Pollutants results in increased abundance of the compound] which results in increased expression of NKX6-2 mRNA (PMID 37586242)
- Acetylcysteine inhibits the reaction [the compound results in decreased expression of NLGN3 mRNA] (PMID 27624276)
- Acetylcysteine inhibits the reaction [the compound results in decreased expression of NLGN3 protein] (PMID 27624276)
- Acetylcysteine inhibits the reaction [the compound results in increased methylation of NLGN3 promoter] (PMID 27624276)
- Decitabine inhibits the reaction [the compound results in decreased expression of NLGN3 mRNA] (PMID 27624276)
- Decitabine inhibits the reaction [the compound results in decreased expression of NLGN3 protein] (PMID 27624276)
- Decitabine inhibits the reaction [the compound results in increased methylation of NLGN3 promoter] (PMID 27624276)
- Glutathione inhibits the reaction [the compound results in decreased expression of NLGN3 mRNA] (PMID 27624276)
- Glutathione inhibits the reaction [the compound results in decreased expression of NLGN3 protein] (PMID 27624276)
- Glutathione inhibits the reaction [the compound results in increased methylation of NLGN3 promoter] (PMID 27624276)
- S-Adenosylmethionine inhibits the reaction [the compound results in decreased expression of NLGN3 mRNA] (PMID 27624276)
- S-Adenosylmethionine inhibits the reaction [the compound results in decreased expression of NLGN3 protein] (PMID 27624276)
- S-Adenosylmethionine inhibits the reaction [the compound results in increased methylation of NLGN3 promoter] (PMID 27624276)
- [Air Pollutants results in increased abundance of the compound] which results in decreased expression of NLK mRNA (PMID 37586242)
- [Vehicle Emissions results in increased abundance of the compound] which results in decreased expression of NLN mRNA (PMID 36877189)
- [Air Pollutants results in increased abundance of the compound] which results in decreased expression of NLRC4 mRNA (PMID 38698414)
- [Air Pollutants results in increased abundance of the compound] which results in decreased expression of NLRC5 mRNA (PMID 38156290)
- [Vehicle Emissions results in increased abundance of the compound] which results in decreased expression of NLRC5 mRNA (PMID 36877189)
- 4-methyl-N1-(3-phenylpropyl)benzene-1,2-diamine inhibits the reaction [the compound results in increased expression of NLRP1 protein] (PMID 32922182)
- [Air Pollutants results in increased abundance of the compound] which results in increased expression of NLRP1 mRNA (PMID 38156290)
- [Vehicle Emissions results in increased abundance of the compound] which results in increased expression of NLRP1 mRNA (PMID 36877189)
- 2-methyl-2H-pyrazole-3-carboxylic acid (2-methyl-4-o-tolylazophenyl)amide inhibits the reaction [the compound results in increased expression of NLRP2 mRNA] (PMID 28655636)
- [Vehicle Emissions results in increased abundance of the compound] which results in decreased expression of NLRP2 mRNA (PMID 36877189)
- 2-(1,3-benzodioxol-5-yl)-N-(5-methyl-4-(1-(2-methylbenzoyl)-2,3-dihydroindol-5-yl)-1,3-thiazol-2-yl)acetamide inhibits the reaction [peoniflorin inhibits the reaction [the compound results in increased expression of NLRP3 protein]] (PMID 38705442)
- Acetylcysteine inhibits the reaction [[Peanut Oil results in increased abundance of the compound] which results in increased expression of NLRP3 mRNA] (PMID 30878009)
- Acetylcysteine inhibits the reaction [[Peanut Oil results in increased abundance of the compound] which results in increased expression of NLRP3 protein] (PMID 30878009)

Compound: Particulate Matter (MeSH D052638)
